Reaction: 3 reduced [NADPH--hemoprotein reductase] + 11-oxo-beta-amyrin + 3 O2 = 3 oxidized [NADPH--hemoprotein reductase] + glycyrrhetinate + 4 H2O
Not balanced or not checked.
Compounds:
- reduced [NADPH--hemoprotein reductase] (MNXM1090405; rheaG:11964)
- 11-oxo-beta-amyrin (MNXM1371460; chebi:63184), C30H48O2, charge 0, SMILES CC1(C)CC[C@]2(C)CC[C@]3(C)C(=CC(=O)[C@@H]4[C@@]5(C)CC[C@H](O)C(C)(C)[C@@H]5CC[C@]43C)[C@@H]2C1
- O2 (MNXM735438; chebi:15379), O2, charge 0, SMILES O=O
- oxidized [NADPH--hemoprotein reductase] (MNXM1090406; rheaG:11965)
- glycyrrhetinate (MNXM1365666; chebi:17573), C30H45O4, charge -1, SMILES CC1(C)[C@@H](O)CC[C@]2(C)[C@H]3C(=O)C=C4[C@@H]5C[C@@](C)(C(=O)[O-])CC[C@]5(C)CC[C@@]4(C)[C@]3(C)CC[C@@H]12
- H2O (WATER; mnx:WATER), H2O, charge 0, SMILES [H]O[H]

The same reaction in each source database:
- Rhea: 11-oxo-beta-amyrin + 3 reduced [NADPH--hemoprotein reductase] + 3 O2 = glycyrrhetinate + 3 oxidized [NADPH--hemoprotein reductase] + 4 H2O + 4 H(+)

Names: 11-oxo-beta-amyrin 30-oxidase
EC numbers: 1.14.14.115 (11-oxo-beta-amyrin 30-oxidase)
Source identifiers: Rhea 35499
MetaNetX MNXR167064
